Molecular mechanisms for Crumbs endocytic and recycling regulation in epithelial cells
Cargo Sorting in the Endocytic Pathway: A Key Regulator of Cell Polarity and Tissue Dynamics. Suzanne Eaton, et al. Cold Spring Harb Perspect Biol. 2014 Oct;6(10):a016899. PMC4176004, Figure 1

Molecular mechanisms for Crumbs endocytic and recycling regulation in epithelial cells. (A) Apical Crumbs is endocytosed from the apical surface via Avl and Rab5 to the early endosome (EE), to maintain the level of surface expression of Crumbs that allows appropriate overall apicobasal polarity. From the EEs, Crumbs is then recycled back to the plasma membrane or degrades in lysosomes. Biosynthetic transport of Crumbs also contributes to maintain its appropriate levels in the apical surface. When endocytosis is blocked through the loss of Avl or Rab, Crumbs accumulates on the cell surface, leading to mispolarization of the cell. (B) Cdc42 and the Par complex prevent the endocytosis of Crumbs from the apical plasma membrane in the Drosophila neuroectoderm. Loss of Cdc42 or the Par complex induces Crumbs endocytosis and AJs disorganization. Cdc42 also prevents lysosomal degradation of Crumbs. (C) In the Drosophila follicle cell epithelium, Crumbs–Crumbs interaction via the extracellular domain of Crumbs facilitates aPKC phosphorylation and stabilization of the entire apical complex at the plasma membrane by preventing Crumbs endocytosis. Ex and Kibra associate with phosphorylated Crumbs at the FERM domain and function to maintain Crumbs at the plasma membrane. Ex/kibra also inhibits Cdc42, which promotes the lysosomal degradation of Crumbs. (D) Retromer is responsible for sorting Crumbs at the early sorting endosome for recycling, away from the degradative pathway. Crumbs recycling pathways could be from the EE, the recycling endosome (RE), or the trans-Golgi network (TGN).

Automatic matches of the figure's words to Drosophila melanogaster gene names (unchecked): Rab5, Cdc42, par, ee, aPKC, Nuc, kibra
